RHEA:27878: 2',3'-cyclic-nucleotide 2'-phosphodiesterase

Enzyme classification: EC 3.1.4.16, 2',3'-cyclic-nucleotide 2'-phosphodiesterase
Equation: 2',3'-cyclophospho-UMP + H2O = 3'-UMP + H(+)
Left side:
- 2',3'-cyclophospho-UMP [2',3'-cyclic UMP(1−)]: CHEBI:60873; formula C9H10N2O8P, charge -1; SMILES O=c1ccn([C@@H]2O[C@H](CO)[C@H]3OP(=O)([O-])O[C@H]32)c(=O)[nH]1
- H2O [water]: CHEBI:15377; formula H2O, charge 0; SMILES O
Right side:
- 3'-UMP [3'-UMP(2−)]: CHEBI:60784; formula C9H11N2O9P, charge -2; SMILES O=c1ccn([C@@H]2O[C@H](CO)[C@@H](OP(=O)([O-])[O-])[C@H]2O)c(=O)[nH]1
- H(+) [hydron]: CHEBI:15378; formula H, charge 1; SMILES [H+]
Reaction SMILES (left to right): O=C1C=CN([C@@H]2O[C@H](CO)[C@H]3OP(=O)([O-])O[C@H]32)C(=O)N1.[H]O[H]>>O=C1C=CN([C@@H]2O[C@H](CO)[C@@H](OP(=O)([O-])[O-])[C@H]2O)C(=O)N1.[H+]
Status: approved, chemically balanced.
Gene Ontology function: GO:0008663 2',3'-cyclic-nucleotide 2'-phosphodiesterase activity
Cross-references: EcoCyc RXN-14091; MetaCyc RXN-14091; KEGG R03538
Specific form of: a nucleoside 2',3'-cyclic phosphate + H2O = a nucleoside 3'-phosphate + H(+) (RHEA:19621)
